(13E)-labda-7,13-dien-15-yl-diphosphate diphosphate-lyase [labda-7,13(16),14-triene-forming]
KEGG reaction R11859

## Equation
(13E)-Labda-7,13-dien-15-yl diphosphate <=> Labda-7,13(16),14-triene + Diphosphate

## Compounds
- Diphosphate (C00013, H4P2O7)
- (13E)-Labda-7,13-dien-15-yl diphosphate (C21727, C20H36O7P2)
- Labda-7,13(16),14-triene (C21728, C20H32)

## Substrate-product pairs
- (13E)-Labda-7,13-dien-15-yl diphosphate / Labda-7,13(16),14-triene (RC00637)

## Enzymes
- labda-7,13(16),14-triene synthase (EC 4.2.3.192)

## Cross-references
- RHEA: 54639
